Dimethylallyl diphosphate biosynthesis in Campylobacter concisus (strain 13826)

Class: Isoprenoid biosynthesis

Sub-pathway: dimethylallyl diphosphate from (2E)-4-hydroxy-3-methylbutenyl diphosphate
Step 1 of 1: 4-hydroxy-3-methylbut-2-enyl diphosphate reductase, gene ispH (Ccon26_05450), UniProt A7ZCD0, EC 1.17.7.4
  isopentenyl diphosphate + 2 oxidized [2Fe-2S]-[ferredoxin] + H2O = (2E)-4-hydroxy-3-methylbut-2-enyl diphosphate + 2 reduced [2Fe-2S]-[ferredoxin] + 2 H(+) [RHEA:24488]
  dimethylallyl diphosphate + 2 oxidized [2Fe-2S]-[ferredoxin] + H2O = (2E)-4-hydroxy-3-methylbut-2-enyl diphosphate + 2 reduced [2Fe-2S]-[ferredoxin] + 2 H(+) [RHEA:24825]
  Cofactors: [4Fe-4S] cluster
  Evidence for the pathway: by sequence model
